Enzyme: GAK
Organism: Homo sapiens
Modification: phosphorylation
Protein name: Cyclin-G-associated kinase

Substrates and sites (the sources may list a subunit or partner of the modifying enzyme):
- CLTC: Thr606 [PhosphoSite, SIGNOR; PMID 31272276]
- TP63: Thr46 [PhosphoSite]; Thr281 [PhosphoSite]